A compound

Properties
Formula: C5H5NO2
Exact mass: 111.032
Mol weight: 111.0987

Reactions
1-Pyrroline-4-hydroxy-2-carboxylate <=> this compound + H2O (R04447)
this compound + NADH + H+ + Oxygen <=> 5-Hydroxypyrrole-2-carboxylate + NAD+ + H2O (R09586, EC 1.14.13.130)
this compound <=> Pyrrole + CO2 (R09794, EC 4.1.1.93)
this compound + H2O <=> Pyrrole + HCO3- (R09795, EC 4.1.1.93)

Pathways
D-Amino acid metabolism (map00470)

Name of this compound: Pyrrole-2-carboxylate
KEGG compound C05942

Cross-references
PubChem: 8227
ChEBI: 36751
KNApSAcK: C00043859
PDB-CCD: PYC[PDBj]
3DMET: B00881
NIKKAJI: J1.713B
